iWFL_1372: Pentose Phosphate Pathway
Organism: Escherichia coli W
12 reactions and 12 genes.

- D-Glucose 6-phosphate + NADP+ <=> 6-phospho-D-glucono-1,5-lactone + H+ + NADPH in the cytosol. Glucose 6-phosphate dehydrogenase (EC 1.1.1.363, 1.1.1.49), encoded by zwf.
- 6-phospho-D-glucono-1,5-lactone + H2O => 6-Phospho-D-gluconate + H+ in the cytosol. 6-phosphogluconolactonase (EC 3.1.1.31), encoded by pgl.
- 6-Phospho-D-gluconate => 2-Dehydro-3-deoxy-D-gluconate 6-phosphate + H2O in the cytosol. 6-phosphogluconate dehydratase (EC 4.2.1.12), encoded by edd.
- 2-Dehydro-3-deoxy-D-gluconate 6-phosphate => Glyceraldehyde 3-phosphate + Pyruvate in the cytosol. 2-dehydro-3-deoxy-phosphogluconate aldolase (EC 4.1.2.14, 4.1.2.55), encoded by eda.
- Alpha-D-Ribose 5-phosphate + D-Xylulose 5-phosphate <=> Glyceraldehyde 3-phosphate + Sedoheptulose 7-phosphate in the cytosol. Transketolase (EC 2.2.1.1), encoded by tktB.
- D-Erythrose 4-phosphate + D-Xylulose 5-phosphate <=> D-Fructose 6-phosphate + Glyceraldehyde 3-phosphate in the cytosol. Transketolase (EC 2.2.1.1), encoded by tktB.
- Glyceraldehyde 3-phosphate + Sedoheptulose 7-phosphate <=> D-Erythrose 4-phosphate + D-Fructose 6-phosphate in the cytosol. Transaldolase (EC 2.2.1.2), encoded by talA or talB.
- Sedoheptulose 1,7-bisphosphate <=> Dihydroxyacetone phosphate + D-Erythrose 4-phosphate in the cytosol. Sedoheptulose 1,7-bisphosphate D-glyceraldehyde-3-phosphate-lyase (EC 4.1.2.13), encoded by fbaA.
- ATP + Sedoheptulose 7-phosphate => ADP + H+ + Sedoheptulose 1,7-bisphosphate in the cytosol. Phosphofructokinase (s7p) (EC 2.7.1.11), encoded by pfkA.
- 6-Phospho-D-gluconate + NADP+ => CO2 + NADPH + D-Ribulose 5-phosphate in the cytosol. Phosphogluconate dehydrogenase (EC 1.1.1.44, 1.1.1.351), encoded by gnd.
- D-Ribulose 5-phosphate <=> D-Xylulose 5-phosphate in the cytosol. Ribulose 5-phosphate 3-epimerase (EC 5.1.3.1), encoded by rpe.
- Alpha-D-Ribose 5-phosphate <=> D-Ribulose 5-phosphate in the cytosol. Ribose-5-phosphate isomerase (EC 5.3.1.6), encoded by rpiA.

Genes: eda, edd, fbaA, zwf, gnd, pfkA, pgl, rpe, rpiA, tktB, talA, talB